A compound

Properties
Formula: C23H20O11
Exact mass: 472.1006
Mol weight: 472.40

Reactions
Tetracenomycin A2 + 2 Oxygen + H2O + 2 NADPH + 2 H+ <=> this compound + 2 NADP+ + 2 H2O (R06704, EC 1.14.13.200)

Pathways
Biosynthesis of type II polyketide products (map01057)
Metabolic pathways (map01100)
Biosynthesis of secondary metabolites (map01110)

Modules
Tetracenomycin C/8-demethyltetracenomycin C biosynthesis, tetracenomycin F2 => tetracenomycin C/8-demethyltetracenomycin C (M00783)

Classification
Lipids > PK  Polyketides > PK13 Aromatic polyketides > PK1312 Other aromatic polyketides
Secondary metabolites in pathway maps [br08011.html] > Biosynthetic pathways and modules of secondary metabolites

This compound is Tetracenomycin C.
KEGG compound C06801

Cross-references
CAS: 71135-22-3
PubChem: 9020
ChEBI: 9470
NIKKAJI: J479.691H
